Radon-222
KEGG compound C16454

Properties
* Formula: Rn
* Exact mass: 222.0176
* Mol weight: 222.00

Cross-references
* CAS: 14859-67-7
* PubChem: 47205750
* ChEBI: 49997
* J-GLOBAL: J2.802.626I
